Left side:
- (2R,3S)-3-isopropylmalate [(2R,3S)-3-isopropylmalate(2−)]: CHEBI:35121; formula C7H10O5, charge -2; SMILES CC(C)[C@H](C(=O)[O-])[C@@H](O)C(=O)[O-]
- NAD(+) [NAD(1−)]: CHEBI:57540; formula C21H26N7O14P2, charge -1; SMILES NC(=O)c1ccc[n+]([C@@H]2O[C@H](COP(=O)([O-])OP(=O)([O-])OC[C@H]3O[C@@H](n4cnc5c(N)ncnc54)[C@H](O)[C@@H]3O)[C@@H](O)[C@H]2O)c1
Right side:
- (2S)-2-isopropyl-3-oxosuccinate [(2S)-2-isopropyl-3-oxosuccinate(2−)]: CHEBI:17214; formula C7H8O5, charge -2; SMILES CC(C)[C@H](C(=O)[O-])C(=O)C(=O)[O-]
- NADH [NADH(2−)]: CHEBI:57945; formula C21H27N7O14P2, charge -2; SMILES NC(=O)C1=CN([C@@H]2O[C@H](COP(=O)([O-])OP(=O)([O-])OC[C@H]3O[C@@H](n4cnc5c(N)ncnc54)[C@H](O)[C@@H]3O)[C@@H](O)[C@H]2O)C=CC1
- H(+) [hydron]: CHEBI:15378; formula H, charge 1; SMILES [H+]
Reaction SMILES (left to right): CC(C)[C@H](C(=O)[O-])[C@@H](O)C(=O)[O-].NC(=O)C1=CC=C[N+]([C@@H]2O[C@H](COP(=O)([O-])OP(=O)([O-])OC[C@H]3O[C@@H](N4C=NC5=C4N=CN=C5N)[C@H](O)[C@@H]3O)[C@@H](O)[C@H]2O)=C1>>CC(C)[C@H](C(=O)[O-])C(=O)C(=O)[O-].NC(=O)C1=CN([C@@H]2O[C@H](COP(=O)([O-])OP(=O)([O-])OC[C@H]3O[C@@H](N4C=NC5=C4N=CN=C5N)[C@H](O)[C@@H]3O)[C@@H](O)[C@H]2O)C=CC1.[H+]
Status: approved, chemically balanced.

Literature: PMID:14269331, PMID:4889950, PMID:10683439, PMID:14087358

These participants make up RHEA:10892: (2R,3S)-3-isopropylmalate + NAD(+) = (2S)-2-isopropyl-3-oxosuccinate + NADH + H(+)
Cross-references: EcoCyc 3-ISOPROPYLMALDEHYDROG-RXN; MetaCyc 3-ISOPROPYLMALDEHYDROG-RXN; KEGG R04426
Comment: RHEA:10892 part of RHEA:32271
